Kinetic measurements of one enzymatic reaction
Zea mays: spermine oxidase (EC 1.5.3.16).
  - forward direction; pH 7, 30 °C; Km(N,N'-Bis(3-aminopropyl)-trans-2-butene-1,4-diamine) 3.3e-06 M

Reaction: H2O + O2 + N,N'-Bis(3-aminopropyl)-trans-2-butene-1,4-diamine <-> H2O2 + 3-Aminopropanal + N-(3-Aminopropyl)-trans-2-butene-1,4-diamine (SABIO-RK)